Organism: Mus musculus
Source: miRTarBase
Content: experimentally tested microRNA to target interactions; genes are those of the organism named

Weak evidence from HITS-CLIP聽, PMID 24038734 (1):
Map1b

microRNA: hsa-miR-1273h-3p
